Chorismate biosynthesis in Chloroflexus aurantiacus (strain ATCC 29366 / DSM 635 / J-10-fl)

Class: Metabolic intermediate biosynthesis

Sub-pathway: chorismate from D-erythrose 4-phosphate and phosphoenolpyruvate
Step 6 of 7: 3-phosphoshikimate 1-carboxyvinyltransferase, gene aroA (Caur_0057), UniProt A9WBA4, EC 2.5.1.19
  3-phosphoshikimate + phosphoenolpyruvate => 5-O-(1-carboxyvinyl)-3-phosphoshikimate + phosphate [RHEA:21256]
  Location: Cytoplasm
  Evidence for the pathway: by sequence model
Step 7 of 7: Chorismate synthase, gene aroC (Caur_2519), UniProt A9WI34, EC 4.2.3.5
  5-O-(1-carboxyvinyl)-3-phosphoshikimate = chorismate + phosphate [RHEA:21020]
  Cofactors: FMNH2
  Evidence for the pathway: by sequence model
